Recon3D: Leukotriene metabolism
Organism: Homo sapiens
8 reactions and 25 genes.

reaction | equation | compartment | EC | gene rule | PMID
HMR_1081: Leukotriene-C4 Synthase | Reduced glutathione + Leukotriene A4 cytosol -> Leukotriene C4 ER | cytosol | - | LTC4S | -
HMR_1084: Gamma-Glutamyltransferase | H+ + Leukotriene C4 ER -> 5-L-Gamma-Glutamyl Amino Acid + Leukotriene D4 ER | extracellular space | - | GGT5 or GGT1 or GGT7 or GGT6 or GGT3P | -
HMR_1085: Membrane Dipeptidase | H2O + Leukotriene D4 ER -> Glycine + Leukotriene E4 cytosol | extracellular space | - | DPEP1 or DPEP3 or DPEP2 | -
HMR_1102: Carbonyl Reductase (NADPH) | Leukotriene B4(1-) + Nicotinamide adenine dinucleotide phosphate -> 12-oxo-leukotriene B4 + H+ + Nicotinamide adenine dinucleotide phosphate - reduced | mitochondria | - | DHRS4 or CBR1 or CBR3 | -
HMR_1127: Leukotriene-B4 20-Monooxygenase | H+ + Leukotriene B4(1-) + Nicotinamide adenine dinucleotide phosphate - reduced + O2 -> H2O + W-hydroxyl leukotriene B4 + Nicotinamide adenine dinucleotide phosphate | mitochondria | - | CYP4F11 or CYP4F22 or CYP4F2 or CYP4F8 or CYP4F3 | -
HMR_1126: Leukotriene-B4 20-Monooxygenase | H+ + Leukotriene B4(1-) + Nicotinamide adenine dinucleotide phosphate - reduced + O2 -> H2O + W-hydroxyl leukotriene B4 + Nicotinamide adenine dinucleotide phosphate | cytosol | - | CYP4F11 or CYP4F22 or CYP4F2 or CYP4F8 or CYP4F3 | -
HMR_1129: Alcohol Dehydrogenase | W-hydroxyl leukotriene B4 + Nicotinamide adenine dinucleotide <-> 20-oxo-leukotriene B4 + H+ + Nicotinamide adenine dinucleotide - reduced | cytosol | - | ADHFE1 or ADH6 or ADH1A or ADH7 or ADH1B or ADH5 or ADH4 or ADH1C | -
HMR_1280: Carbonyl Reductase (NADPH) | 10,11-dihydro-12-epi-leukotriene B4 + Nicotinamide adenine dinucleotide phosphate <-> 10,11-dihydro-12-oxo-LTB4 + H+ + Nicotinamide adenine dinucleotide phosphate - reduced | cytosol | - | DHRS4 or CBR1 or CBR3 | -